Pathways in which radiosensitizing effects of c-myc gene knockdown induced G2/M phase arrest by intrinsic stimuli through the mitochondrial signaling pathway
Radiosensitizing effects of c-myc gene knockdown-induced G2/M phase arrest by intrinsic stimuli via the mitochondrial signaling pathway. Yunpeng Fan, et al. Oncol Rep. 2020 Dec;44(6):2669-2677. PMC7640369, Figure 6

Schematic diagram of the pathways in which radiosensitizing effects of c-myc gene knockdown induced G2/M phase arrest by intrinsic stimuli through the mitochondrial signaling pathway. PARP, poly (ADP-ribose) polymerase.

Automatic matches of the figure's words to Homo sapiens gene names (unchecked): CCNB1, CCND1, BID
